5-O-caffeoylshikimic acid:shikimate hydroxycinnamoyltransferase
KEGG reaction R07433

Equation:
5-O-Caffeoylshikimic acid + CoA <=> Caffeoyl-CoA + Shikimate

Compounds:
CoA (C00010, C21H36N7O16P3S)
Caffeoyl-CoA (C00323, C30H42N7O19P3S)
Shikimate (C00493, C7H10O5)
5-O-Caffeoylshikimic acid (C10434, C16H16O8)

Substrate-product pairs:
CoA / Caffeoyl-CoA (RC00004)
Shikimate / 5-O-Caffeoylshikimic acid (RC00055)
Caffeoyl-CoA / 5-O-Caffeoylshikimic acid (RC02864)

Pathways:
Phenylpropanoid biosynthesis (map00940)
Flavonoid biosynthesis (map00941)
Stilbenoid, diarylheptanoid and gingerol biosynthesis (map00945)
Metabolic pathways (map01100)
Biosynthesis of secondary metabolites (map01110)

Modules:
Monolignol biosynthesis, phenylalanine/tyrosine => monolignol (M00039)

Enzymes:
shikimate O-hydroxycinnamoyltransferase (EC 2.3.1.133)

Orthologs:
shikimate O-hydroxycinnamoyltransferase (HCT, K13065): Arabidopsis SHT, HCT, AT5G57840
